# Docosanoyl-CoA + H2O <=> CoA + Docosanoic acid
KEGG reaction R08184

## Equation
Docosanoyl-CoA + H2O <=> CoA + Docosanoic acid

## Compounds
- H2O (C00001, H2O)
- CoA (C00010, C21H36N7O16P3S)
- Docosanoic acid (C08281, C22H44O2)
- Docosanoyl-CoA (C16528, C43H78N7O17P3S)

## Substrate-product pairs
- CoA / Docosanoyl-CoA (RC00004)
- Docosanoic acid / Docosanoyl-CoA (RC00014)

## Pathways
- Biosynthesis of unsaturated fatty acids (map01040)

## Enzymes
- (EC 3.1.2.-)

## Cross-references
- RHEA: 40786
